Urea degradation in Streptomyces avermitilis (strain ATCC 31267 / DSM 46492 / JCM 5070 / NBRC 14893 / NCIMB 12804 / NRRL 8165 / MA-4680)

Class: Nitrogen metabolism

Sub-pathway: CO(2) and NH(3) from urea (urease route)
Step 1 of 1: Urease subunit gamma, gene ureA (SAV_7104), UniProt Q826S1, EC 3.5.1.5
  urea + 2 H2O + H(+) = hydrogencarbonate + 2 NH4(+) [RHEA:20557]
  Location: Cytoplasm
  Evidence for the pathway: by sequence model
Step 1 of 1: Urease subunit gamma/beta, gene ureAB (SAV_2716), UniProt Q82JN8, EC 3.5.1.5
  urea + 2 H2O + H(+) = hydrogencarbonate + 2 NH4(+) [RHEA:20557]
  Location: Cytoplasm
  Evidence for the pathway: by sequence model
Step 1 of 1: Urease subunit beta, gene ureB (SAV_7105), UniProt Q826S0, EC 3.5.1.5
  urea + 2 H2O + H(+) = hydrogencarbonate + 2 NH4(+) [RHEA:20557]
  Location: Cytoplasm
  Evidence for the pathway: by sequence model
Step 1 of 1: Urease subunit alpha 1, gene ureC1 (SAV_2715), UniProt Q82JN9, EC 3.5.1.5
  urea + 2 H2O + H(+) = hydrogencarbonate + 2 NH4(+) [RHEA:20557]
  Cofactors: Ni cation
  Location: Cytoplasm
  Evidence for the pathway: by sequence model
Step 1 of 1: Urease subunit alpha 2, gene ureC2 (SAV_7106), UniProt Q826R9, EC 3.5.1.5
  urea + 2 H2O + H(+) = hydrogencarbonate + 2 NH4(+) [RHEA:20557]
  Cofactors: Ni cation
  Location: Cytoplasm
  Evidence for the pathway: by sequence model
